17-alpha-Hydroxyprogesterone
Macaca fascicularis, Comparative Toxicogenomics Database, MeSH D019326

Effects on cell and tissue processes:
- [Ketoconazole affects steroid biosynthetic process] which results in decreased abundance of 17-alpha-Hydroxyprogesterone, in Blood (PMID 31474739)
- [Metyrapone affects steroid biosynthetic process] which results in increased abundance of 17-alpha-Hydroxyprogesterone, in Blood (PMID 31474739)
